A biochemical reaction

Equation
4-Amino-4-deoxychorismate <=> 4-Amino-4-deoxyprephenate

Compounds
- 4-Amino-4-deoxychorismate (C11355, C10H11NO5)
- 4-Amino-4-deoxyprephenate (C22210, C10H11NO5)

The reaction described above: 4-amino-4-deoxychorismate pyruvatemutase
KEGG reaction R12491

Enzymes
- 4-amino-4-deoxychorismate mutase (EC 5.4.99.67)
